MNXR116750: RXN-11163.c

Reaction: 2-demethylmenaquinone-6 (MNXM17203) + a reduced two electron carrier (MNXM36) = 2-demethylmenaquinol-6 (MNXM8527) + Acceptor (MNXM8975)
Not balanced or not checked.
Compounds:
- 2-demethylmenaquinone-6 (MNXM17203; metacycM:CPD-9732), C40H54O2, charge 0, SMILES CC(C)=CCC/C(C)=C/CC/C(C)=C/CC/C(C)=C/CC/C(C)=C/CC/C(C)=C/CC1=CC(=O)C2=C(C=CC=C2)C1=O
- a reduced two electron carrier (MNXM36; metacycM:Donor-H2), H4*, charge 0, SMILES [H][*]([H])([H])[H]
- 2-demethylmenaquinol-6 (MNXM8527; chebi:84539), C40H56O2, charge 0, SMILES CC(C)=CCC/C(C)=C/CC/C(C)=C/CC/C(C)=C/CC/C(C)=C/CC/C(C)=C/CC1=CC(O)=C2C=CC=CC2=C1O
- Acceptor (MNXM8975; keggC:C00028)

The same reaction in each source database:
- MetaCyc RXN-11163: demethylmenaquinol-6 + an oxidized electron carrier = 2-demethylmenaquinone-6 + a reduced two electron carrier
- ModelSEED rxn21449 (RXN-11163.c): Acceptor + DMKH2-6 = DMK-6 + Donor-H2
